Organism: Escherichia coli O9:H4 (strain HS)

Sub-pathway: L-lactaldehyde and glycerone phosphate from L-fucose
Step 1 of 3: L-fucose isomerase, gene fucI (EcHS_A2946), UniProt A8A3T7, EC 5.3.1.25
  L-fucose = L-fuculose [RHEA:17233]
  Cofactors: Mn(2+)
  Location: Cytoplasm
  Function: Converts the aldose L-fucose into the corresponding ketose L-fuculose.
  Evidence for the pathway: by sequence model

Pathway: L-fucose degradation (carbohydrate degradation) in Escherichia coli O9:H4 (strain HS).
